MNXR203712: reaction in the MetaNetX namespace

Reaction: L-lysyl-[protein] (MNXM1091310) + D-beta-lysine (MNXM13753) + ATP (MNXM3) = diphosphate (MNXM11) + N(6)-((3R)-3,6-diaminohexanoyl)-L-lysyl-[protein] (MNXM1563533) + AMP (MNXM728294)
Not balanced or not checked.

The same reaction in each source database:
- Rhea 83435: D-beta-lysine + L-lysyl-[protein] + ATP = N(6)-((3R)-3,6-diaminohexanoyl)-L-lysyl-[protein] + AMP + diphosphate + H(+)
